EC 3.2.1.7: inulinase (BRENDA) (part 4 of 4)
Reaction: Endohydrolysis of (2->1)-beta-D-fructosidic linkages in inulin

Protein in Pseudozyma sp.: studied in [Lima 2009]
Substrates and products in Pseudozyma sp.: inulin + H2O -> ? [Lima 2009]
Specific activity in Pseudozyma sp.: high specific activity [Lima 2009]
Thermal stability in Pseudozyma sp.: small reduction in residual activity when submitted to heat treatment over 60°C [Lima 2009]
Application in Pseudozyma sp.: industry (inulinase produced by yeast strain CCMB 300 from the Brazilian semi-arid region has great potential to be used for inulin hydrolysis in the food industry) [Lima 2009]

Protein in Bacillus smithii T7: studied in [Gao 2008]
Substrates and products in Bacillus smithii T7: inulin + H2O -> ? (broad substrate specificity, but greater affinity for inulin substrate) [Gao 2008]; raffinose + H2O -> D-fructose + ? [Gao 2008]; sucrose + H2O -> alpha-D-glucopyranose + beta-D-fructofuranose [Gao 2008]

Protein in Aspergillus niger CBS 513.88: inuA (A5ABL2) (strain NK-126, 12, 817 and TISTR 3570) [Chi 2009]; inuA (A5ABL2) [Chikkerur 2018]
Natural substrates and products in Aspergillus niger CBS 513.88: endo-inulinase hydrolyzes inulin to short chain fructooligosaccharides (FOS) [Chikkerur 2018]
Substrates and products in Aspergillus niger CBS 513.88: inulin + H2O -> ? [Chi 2009]

Protein in Pseudomonas mucidolens: studied in [Chi 2009]
Substrates and products in Pseudomonas mucidolens: inulin + H2O -> ? [Chi 2009]
Cloning in Pseudomonas mucidolens: expressed on the cell surface of Saccharomyces cerevisiae EBY100 cells [Chi 2009]
Names used in Pseudomonas mucidolens: endoinulinase [Chi 2009]

Protein in Pseudomonas sp.: studied in [Chi 2009]
Substrates and products in Pseudomonas sp.: inulin + H2O -> inulooligosaccharide (product: ranging from DP2 to DP7) [Chi 2009]
pH optimum in Pseudomonas sp.: 5.5 [Chi 2009]
Names used in Pseudomonas sp.: endoinulinase [Chi 2009]

Protein in Aspergillus niger 20 OSM: 20 OSM [Skowronek 2006]
Substrates and products in Aspergillus niger 20 OSM: inulin + H2O -> ? (during the hydrolysis process, at first longer saccharide chains appear, which are subsequently cut into shorter fragments) [Skowronek 2006]; purified inulinase shows no detectable activity toward sucrose and little activity toward raffinose (0.8% of relative enzyme activity on inulin) [Skowronek 2006]

Protein in Meyerozyma guilliermondii 1: PGUG_02777 (A5DHM6) [Zhang 2009a, Guo 2009]
Substrates and products in Meyerozyma guilliermondii 1: inulin + H2O -> monosaccharide + disaccharide + oligosaccharide (hydrolysis with the crude recombinant inulinase) [Zhang 2009a]; inulin + H2O -> ? [Guo 2009]

Protein in Bacillus safensis: studied in [Singh 2014]
Expression in Bacillus safensis: up-regulated (presence of raw inulin extract from Dahlia tubers serves as carbon source for growth and inducer for enzyme expression) [Singh 2014]
Application in Bacillus safensis: synthesis (optimal grwoth conditions for expression of enzyme are 1% inulin,1% yeast extract, and 0.05% KH2PO4. Under optimum conditions, endoinulinase production reaches 28.67 IU/ml and biomass yield 0.162 OD600/15, in excellence correlation with predicted values. Endoinulinase production from a simple and cost-effective medium using raw Dahlia inulin is comparable with pure inulin) [Singh 2014]

Protein in Penicillium citrinum MTCC 1256: studied in [Rawat 2015]
Natural substrates and products in Penicillium citrinum MTCC 1256: the strain produces a mixture of endo- and exo-inulinases liberating oligosaccharides (1-kestose and 1-nystose) along with fructose [Rawat 2015]
Substrates and products in Penicillium citrinum MTCC 1256: inulin rich substrates used are from chicory, asparagus roots, dahlia tubers, and dandelion roots [Rawat 2015]

Protein in Talaromyces purpureogenus ATCC 4713: O00056 (i.e. Penicillium purpureogenum) [Afriat-Jurnou 2018]
Substrates and products in Talaromyces purpureogenus ATCC 4713: inulin + H2O -> ? [Afriat-Jurnou 2018]; the enzyme targets the internal beta-2,1 fructofuranosidic linkages of inulin to yield both GFn and Fm molecules (G for glucose, F for fructose, n and m indicate the number of fructose moieties) [Afriat-Jurnou 2018]

Protein in Aspergillus niger ATCC 9029 / Aspergillus niger CBS 120.49 / Aspergillus niger DSM 2466: A0A221C6S1 [Xu 2016]
Natural substrates and products in Aspergillus niger ATCC 9029 / Aspergillus niger CBS 120.49 / Aspergillus niger DSM 2466: inulin + H2O -> inulooligosaccharides [Xu 2016]
Substrates and products in Aspergillus niger ATCC 9029 / Aspergillus niger CBS 120.49 / Aspergillus niger DSM 2466: inulin + H2O -> inulooligosaccharides (using inulin from Jerusalem artichoke) [Xu 2016]

Protein in Talaromyces stipitatus ATCC 10500 / Talaromyces stipitatus CBS 375.48 / Talaromyces stipitatus NRRL 1006 / Talaromyces stipitatus QM 6759: TSTA_051680 (B8MJN2) (i.e. Penicillium stipitatum) [Chikkerur 2018]
Natural substrates and products in Talaromyces stipitatus ATCC 10500 / Talaromyces stipitatus CBS 375.48 / Talaromyces stipitatus NRRL 1006 / Talaromyces stipitatus QM 6759: endo-inulinase hydrolyzes inulin to short chain fructooligosaccharides (FOS) [Chikkerur 2018]
Substrates and products in Talaromyces stipitatus ATCC 10500 / Talaromyces stipitatus CBS 375.48 / Talaromyces stipitatus NRRL 1006 / Talaromyces stipitatus QM 6759: kestopentaose + H2O -> ? [Chikkerur 2018]

Protein in Aspergillus niger 12: studied in [Zaita 2000]
Substrates and products in Aspergillus niger 12: inulin + H2O -> ? [Zaita 2000]

Protein in Xanthomonas oryzae No.5: No.5 [Cho 2002]
Natural substrates and products in Xanthomonas oryzae No.5: inulin + H2O -> inulooligosaccharides [Cho 2002]

Protein in Kluyveromyces marxianus Ys-1: studied in [Singh 2008]
Substrates and products in Kluyveromyces marxianus Ys-1: inulin + H2O -> ? (raw inulin from Asparagus officinalis) [Singh 2008]

Protein in Yarrowia lipolytica OUC2: OUC2 [Gao 2007]
Substrates and products in Yarrowia lipolytica OUC2: inulin + H2O -> oligosaccharides (only oligosaccharides, but no monosaccharides and disaccharides are detected) [Gao 2007]

Protein in Kluyveromyces marxianus CDBBL 278: CDBBL 278 [Tovar-Castro 2008]
Substrates and products in Kluyveromyces marxianus CDBBL 278: inulin + H2O -> ? (37°C, 15 min, pH 4.5) [Tovar-Castro 2008]

Protein in Pseudozyma sp. CCMB 300: studied in [Lima 2009]
Substrates and products in Pseudozyma sp. CCMB 300: inulin + H2O -> ? [Lima 2009]

Protein in Aspergillus fumigatus Cl1: studied in [Chen 2014]
Substrates and products in Aspergillus fumigatus Cl1: inulin + H2O -> ? [Chen 2014]

Protein in Aspergillus fumigatus GNCC 1351: i.e. Aspergillus fumigatus [Rawat 2015]
Natural substrates and products in Aspergillus fumigatus GNCC 1351: the strain produces a mixture of endo- and exo-inulinases liberating oligosaccharides (1-kestose and 1-nystose) along with fructose [Rawat 2015]

Protein in Aspergillus niger ATCC 26011 / Talaromyces rugulosus MTCC 3487: studied in [Rawat 2015]
Natural substrates and products in Aspergillus niger ATCC 26011 / Talaromyces rugulosus MTCC 3487: the strain produces a mixture of endo- and exo-inulinases liberating oligosaccharides (1-kestose and 1-nystose) along with fructose [Rawat 2015]

Protein in Aspergillus arachidicola CBS 117610: A0A2G7G4Y0 [Jiang 2019]
Substrates and products in Aspergillus arachidicola CBS 117610: inulin + H2O -> inulotriose + inulotetraose (the purified recombinant enzyme efficiently produces inulooligosaccharides from inulin, with inulotriose and inulotetraose as major products. When 10, 30, 50, and 100 g/l of inulin is used as substrate, the final conversion ratio of total inulooligosaccharides reaches 88.4%, 83.5%, 80.2%, and 60.1%, respectively. Carbohydrate compositions of reaction products from various concentrations of inulin substrate, overview) [Jiang 2019]

Protein in Xanthomonas phaseoli pv. phaseoli KM 24: mutant strain Xcp KM 24 [Naidoo 2015]
Substrates and products in Xanthomonas phaseoli pv. phaseoli KM 24: inulin + H2O -> 1,1,1-kestopentaose + 1-kestose (thin layer chromatography analysis of reaction products formed during hydrolysis of inulin by purified endoinulinase) [Naidoo 2015]

Protein in Fusarium oxysporum ACCC31352: A0A1B2CX88 [Yang 2016]
Natural substrates and products in Fusarium oxysporum ACCC31352: inulin + H2O -> inulotriose + inulotetraose + inulopentaose [Yang 2016]

Protein in Aspergillus fumigatus Z5: A0A0J5SN51 (i.e. Neosartorya fumigatus) [Chikkerur 2018]
Natural substrates and products in Aspergillus fumigatus Z5: endo-inulinase hydrolyzes inulin to short chain fructooligosaccharides (FOS) [Chikkerur 2018]

Protein in Aspergillus niger FGSC A1513: inuA (A5ABL2) [Chikkerur 2018]
Natural substrates and products in Aspergillus niger FGSC A1513: endo-inulinase hydrolyzes inulin to short chain fructooligosaccharides (FOS) [Chikkerur 2018]

Protein in Talaromyces pinophilus TN-88: A0A478EAL1 (i.e. Penicillium sp. strain TN-88) [Chikkerur 2018]
Natural substrates and products in Talaromyces pinophilus TN-88: endo-inulinase hydrolyzes inulin to short chain fructooligosaccharides (FOS) [Chikkerur 2018]

Protein in Bacillus safensis AS-08: studied in [Singh 2014]

Protein in Aspergillus niger CICIM F0620: studied in [He 2014]

Protein in Aspergillus niger AUMC 9375: studied in [Housseiny 2014]

Protein in Aspergillus tritici BGPUP6: studied in [Singh 2016]

References:
[Zaita 2000] Zaita, N.; Fukushige, T.; Tokuda, M.; Ohta, K.; Nakamura, T. Preparation and enzymatic properties of Aspergillus niger endoinulinase immobilized onto various polysaccharide supports (2000), Food Sci. Technol. Res., 6, 34-39.
[Cho 2002] Cho, Y.J.; Yun, J.W. Purification and characterization of an endoinulinase from Xanthomonas oryzae No.5 (2002), Process Biochem., 37, 1325-1331.
[Singh 2008] Singh, R.S.; Bhermi, H.K. Production of extracellular exoinulinase from Kluyveromyces marxianus YS-1 using root tubers of Asparagus officinalis (2008), Biores. Technol., 99, 7418-7423.
[Skowronek 2006] Skowronek, M.; Fiedurek, J. Purification and properties of extracellular endoinulinase from Aspergillus niger 20 OSM (2006), Food Technol. Biotechnol., 44, 53-58.
[Gao 2007] Gao, L.; Chi, Z.; Sheng, J.; Wang, L.; Li, J.; Gong, F. Inulinase-producing marine yeasts: evaluation of their diversity and inulin hydrolysis by their crude enzymes (2007), Microb. Ecol., 54, 722-729.
[Zhang 2009a] Zhang, T.; Gong, F.; Chi, Z.; Liu, G.; Chi, Z.; Sheng, J.; Li, J.; Wang, X. Cloning and characterization of the inulinase gene from a marine yeast Pichia guilliermondii and its expression in Pichia pastoris (2009), Antonie van Leeuwenhoek, 95, 13-22.
[Tovar-Castro 2008] Tovar-Castro, L.; Garcia-Garibay, M.; Saucedo-Castaneda, G. Lactase production by solid-state cultivation of Kluyveromyces marxianus CDBBL 278 on an inert support: effect of inoculum, buffer, and nitrogen source (2008), Appl. Biochem. Biotechnol., 151, 610-617.
[Gao 2008] Gao, W.; Bao, Y.; Liu, Y.; Zhang, X.; Wang, J.; An, L. Characterization of thermo-stable endoinulinase from a new strain Bacillus smithii T7 (2008), Appl. Biochem. Biotechnol., 157, 498-506.
[Chi 2009] Chi, Z.; Chi, Z.; Zhang, T.; Liu, G.; Yue, L. Inulinase-expressing microorganisms and applications of inulinases (2009), Appl. Microbiol. Biotechnol., 82, 211-220.
[Lima 2009] Lima, D.M.; Oliveira, R.Q.; Uetanabaro, A.P.; Goes-Neto, A.; Rosa, C.A.; Assis, S.A. Thermostable inulinases secreted by yeast and yeast-like strains from the Brazilian semi-arid region (2009), Int. J. Food Sci. Nutr., 60, 63-71.
[Guo 2009] Guo, N.; Gong, F.; Chi, Z.; Sheng, J.; Li, J. Enhanced inulinase production in solid state fermentation by a mutant of the marine yeast Pichia guilliermondii using surface response methodology and inulin hydrolysis (2009), J. Ind. Microbiol. Biotechnol., 36, 499-507.
[Chen 2014] Chen, M.; Lei, X.; Chen, C.; Zhang, S.; Xie, J.; Wei, D. Cloning, overexpression, and characterization of a highly active endoinulinase gene from Aspergillus fumigatus Cl1 for production of inulo-oligosaccharides (2014), Appl. Biochem. Biotechnol., 175, 1153-1167.
[Singh 2014] Singh, R.; Singh, R. Response surface optimization of endoinulinase production from a cost effective substrate by Bacillus safensis AS-08 for hydrolysis of inulin (2014), Biocatal. Agricult. Biotechnol., 3, 365-372.
[He 2014] He, M.; Wu, D.; Wu, J.; Chen, J. Enhanced expression of endoinulinase from Aspergillus niger by codon optimization in Pichia pastoris and its application in inulooligosaccharide production (2014), J. Ind. Microbiol. Biotechnol., 41, 105-114.
[Housseiny 2014] Housseiny, M.M. Production of an endoinulinase from Aspergillus niger AUMC 9375, by solid state fermentation of agricultural wastes, with purification and characterization of the free and immobilized enzyme (2014), J. Microbiol., 52, 389-398.
[Rawat 2015] Rawat, H.; Ganaie, M.; Kango, N. Production of inulinase, fructosyltransferase and sucrase from fungi on low-value inulin-rich substrates and their use in generation of fructose and fructo-oligosaccharides (2015), Antonie Van Leeuwenhoek, 107, 799-811 .
[Afriat-Jurnou 2018] Afriat-Jurnou, L.; Cohen, R.; Paluy, I.; Ben-Adiva, R.; Yadid, I. Directed evolution of an endoinulinase from Talaromyces purpureogenus toward efficient production of inulooligosaccharides (2018), Biotechnol. Prog., 34, 868-877 .
[Jiang 2019] Jiang, X.; Zhu, Y.; Zhang, W.; Guang, C.; Zhang, T.; Mu, W. Efficient production of inulooligosaccharides from inulin by endoinulinase from Aspergillus arachidicola (2019), Carbohydr. Polym., 208, 70-76 .
[Naidoo 2015] Naidoo, K.; Kumar, A.; Sharma, V.; Permaul, K.; Singh, S. Purification and characterization of an endoinulinase from Xanthomonas campestris pv. phaseoli KM 24 mutant (2015), Food Technol. Biotechnol., 53, 146-153 .
[Singh 2016] Singh, R.S.; Singh, R.P.; Kennedy, J.F. Endoinulinase production by a new endoinulinase producer Aspergillus tritici BGPUP6 using a low cost substrate (2016), Int. J. Biol. Macromol., 92, 1113-1122 .
[Xu 2016] Xu, Y.; Zheng, Z.; Xu, Q.; Yong, Q.; Ouyang, J. Efficient Conversion of Inulin to Inulooligosaccharides through Endoinulinase from Aspergillus niger (2016), J. Agric. Food Chem., 64, 2612-2618 .
[Yang 2016] Yang, J.; Zhang, J.; Mao, L.; You, X.; Chen, G. Genetic modification and optimization of endo-inulinase for the enzymatic production of oligofructose from inulin (2016), J. Mol. Catal. B, 134, 225-232 .
[Chikkerur 2018] Chikkerur, J.; Samanta, A.K.; Dhali, A.; Kolte, A.P.; Roy, S.; Maria, P. In silico evaluation and identification of fungi capable of producing endo-inulinase enzyme (2018), PLoS ONE, 13, e0200607 .